Ortholog: carotenoid cleavage oxygenase
KEGG ortholog K11159
EC: 1.13.11.-

## Functional classification
- KEGG Orthology (KO) > Not Included in Pathway or Brite > Unclassified: metabolism > Enzymes with EC numbers

## Genes in model organisms
- Mycobacterium tuberculosis H37Rv: Rv0654

## Cross-references
- COG: COG3670

## References
- Scherzinger D et al. The Mycobacterium tuberculosis ORF Rv0654 encodes a carotenoid oxygenase mediating central and excentric cleavage of conventional and aromatic carotenoids. FEBS J 277:4662-73 (2010) doi:10.1111/j.1742-4658.2010.07873.x
